Text mining of the figure suggests these Homo sapiens genes: NFKB1, TRAF7, TRAF4, TRAF3, TRAF6, TRAF5, TNFRSF13C, TRAF1, TRAF2, TNFSF13B

Caption: Downstream signaling of BAFF-R. Situation 1: When the BAFF-R remains inactivated, NIK forms a complex with TRAF3 and TRAF2. TRAF2 then recruits cIAP-1 and -2 to the NIK-TRAF complex. The cIAPs then target NIK for proteasomal degradation, hereby inhibiting the activation of the alternative NF-κB pathway. Situation 2: Activation of the BAFF-R by BAFF recruits TRAF3 to the cytoplasmic tail of the receptor, after which TRAF2 mediates the degradation of TRAF3. NIK accumulates and is now free to process p100 to p52, initiating the activation of genes associated with cell survival. Inactivating mutations of either TRAF2, TRAF3 and cIAP genes have been found in the majority of BM-independent HMCLs.
Paper: B-cell activating factor in the pathophysiology of multiple myeloma: a target for therapy?. P J Hengeveld, et al. Blood Cancer J. 2015 Feb;5(2):e282. PMC4349256, Figure 3
Pathway figure: Downstream signaling of BAFF-R
